MNXR163054: Transport of TrpGluGly, Extracellular

Reaction: PMF (MNXM01) [side 1] + Tryptophanyl-Glutamyl-Glycine (MNXM744929) [side 1] = PMF (MNXM01) [side 2] + Tryptophanyl-Glutamyl-Glycine (MNXM744929) [side 2]
Mass and charge balanced. Transport between compartments.

The same reaction in each source database:
- BiGG TRPGLUGLYt (Transport of TrpGluGly, Extracellular): H+ [cytosol] + Tryptophanyl-Glutamyl-Glycine [cytosol] = H+ [extracellular] + Tryptophanyl-Glutamyl-Glycine [extracellular]
- VMH TRPGLUGLYt: h [extracellular] + Tryptophanyl-Glutamyl-Glycine [extracellular] => h [cytosol] + Tryptophanyl-Glutamyl-Glycine [cytosol]
